Organism: Streptococcus pyogenes serotype M49 (strain NZ131)

Sub-pathway: acetyl-CoA from acetate
Step 1 of 2: Acetate kinase, gene ackA (Spy49_0098), UniProt B5XJD9, EC 2.7.2.1
  acetate + ATP = acetyl phosphate + ADP [RHEA:11352]
  Cofactors: Mg(2+), Mn(2+)
  Location: Cytoplasm
  Function: Catalyzes the formation of acetyl phosphate from acetate and ATP. Can also catalyze the reverse reaction.
  Evidence for the pathway: by sequence model

Pathway: acetyl-CoA biosynthesis (metabolic intermediate biosynthesis) in Streptococcus pyogenes serotype M49 (strain NZ131).
